NAD salvage pathway I (PNC VI cycle)

7 reactions in ModelSEED biochemistry, ordered through shared intermediates.

1. NAD+ phosphohydrolase (rxn00076): H2O + NAD => AMP + 2 H+ + Nicotinamide ribonucleotide. EC 3.6.1.22, 3.6.1.9; dG'0 -10.3 +/- 1.8 kcal/mol (dGPredictor)
2. Nicotinamide D-ribonucleotide phosphoribohydrolase (rxn00940): H2O + Nicotinamide ribonucleotide => H+ + ribose-5-phosphate + Nicotinamide. EC 3.2.2.14, 3.2.2.6
3. Nicotinamide amidohydrolase (rxn00938): H2O + Nicotinamide <=> NH3 + Niacin. EC 3.5.1.19, 3.5.1.4
4. nicotinic acid mononucleotide pyrophosphorylase (rxn08981): H2O + ATP + PRPP + Niacin <=> ADP + Phosphate + PPi + Nicotinate ribonucleotide. EC 2.4.2.11, 6.3.4.21; dG'0 -6.8 +/- 2.1 kcal/mol (dGPredictor)
5. Nicotinate D-ribonucleotide:diphosphate phosphoribosyltransferase (rxn01265): PPi + Nicotinate ribonucleotide <=> H+ + PRPP + Niacin. EC 2.4.2.11; dG'0 -0.2 +/- 0.0 kcal/mol (openTECR)
6. Deamido-NAD+:L-glutamine amido-ligase (AMP-forming) (rxn00190): H2O + ATP + L-Glutamine + Deamido-NAD <=> NAD + PPi + AMP + L-Glutamate + H+. EC 6.3.5.1; dG'0 -9.3 +/- 0.8 kcal/mol (eQuilibrator)
7. ATP:nicotinamide-nucleotide adenylyltransferase (rxn02155): ATP + H+ + Nicotinate ribonucleotide <=> PPi + Deamido-NAD. EC 2.7.7.1, 2.7.7.18; dG'0 -2.1 +/- 1.8 kcal/mol (dGPredictor)

Classes: NAD Biosynthesis; NAD Metabolism; Cofactor, Prosthetic Group, Electron Carrier, and Vitamin Biosynthesis

Contained in: pyridine nucleotide cycling (plants)